Organism: Homo sapiens
Category: Metabolite Pathway / Drug Action

Summary
Bromodiphenhydramine is an ethanolamine H1-antihistamine. H1-antihistamines interfere with the agonist action of histamine at the H1 receptor and are administered to attenuate inflammatory process in order to treat conditions such as allergic rhinitis, allergic conjunctivitis, and urticaria. H1-antihistamines act on H1 receptors in T-cells to inhibit the immune response, in blood vessels to constrict dilated blood vessels, and in smooth muscles of lungs and intestines to relax those muscles. H1-antihistamines interfere with the agonist action of histamine at the H1 receptor and are administered to attenuate inflammatory process in order to treat conditions such as allergic rhinitis, allergic conjunctivitis, and urticaria. Reducing the activity of the NF-κB immune response transcription factor through the phospholipase C and the phosphatidylinositol (PIP2) signalling pathways also decreases antigen presentation and the expression of pro-inflammatory cytokines, cell adhesion molecules, and chemotactic factors. Furthermore, lowering calcium ion concentration leads to increased mast cell stability which reduces further histamine release. First-generation antihistamines readily cross the blood-brain barrier and cause sedation and other adverse central nervous system (CNS) effects (e.g. nervousness and insomnia). Second-generation antihistamines are more selective for H1-receptors of the peripheral nervous system (PNS) and do not cross the blood-brain barrier. Consequently, these newer drugs elicit fewer adverse drug reactions.

Proteins
Nuclear factor NF-kappa-B p105 subunit (NFKB1, P19838); Inositol 1,4,5-trisphosphate receptor type 1 (ITPR1, Q14643); Protein kinase C alpha type (PRKCA, P17252); Voltage-dependent P/Q-type calcium channel subunit alpha-1A (CACNA1A, O00555); Voltage-dependent L-type calcium channel subunit beta-1 (CACNB1, Q02641); Voltage-dependent calcium channel subunit alpha-2/delta-2 (CACNA2D2, Q9NY47); Histamine H1 receptor (HRH1, P35367); Phospholipase

Genes in the diagram
PRKCB, GNAQ, PLCB1

Compounds and other labels in the diagram
Antigen; Bromodiphenhydramine; Calcium; diacylglycerol; Histamine; Inhibition; Inositol 1,4,5-trisphosphate; Phosphatidylinositol 4,5-bisphosphate; Protein

References
PMID 22035879, PMID 7913608, PMID 2174351, PMID 29126136, PMID 11118617, PMID 10760467, PMID 9628581, PMID 7945203, PMID 7852357, PMID 7500840, PMID 11176968, PMID 10049321, PMID 8898206, PMID 1385409, PMID 1309651, PMID 7916667, PMID 9880589, PMID 10766861

Pathway: Bromodiphenhydramine H1-Antihistamine Immune Response Action Pathway (SMP0175107)